Lipid IV(A) biosynthesis in Brucella anthropi (strain ATCC 49188 / DSM 6882 / CCUG 24695 / JCM 21032 / LMG 3331 / NBRC 15819 / NCTC 12168 / Alc 37) (Ochrobactrum anthropi)

Class: Glycolipid biosynthesis

Sub-pathway: lipid IV(A) from (3R)-3-hydroxytetradecanoyl-[acyl-carrier-protein] and UDP-N-acetyl-alpha-D-glucosamine
Step 1 of 6: Acyl-[acyl-carrier-protein]--UDP-N-acetylglucosamine O-acyltransferase, gene lpxA (Oant_2039), UniProt A6X0K1, EC 2.3.1.129
  a (3R)-hydroxyacyl-[ACP] + UDP-N-acetyl-alpha-D-glucosamine = a UDP-3-O-[(3R)-3-hydroxyacyl]-N-acetyl-alpha-D-glucosamine + holo-[ACP] [RHEA:67812]
  Location: Cytoplasm
  Function: Involved in the biosynthesis of lipid A, a phosphorylated glycolipid that anchors the lipopolysaccharide to the outer membrane of the cell.
  Evidence for the pathway: by sequence model
Step 6 of 6: Tetraacyldisaccharide 4'-kinase, gene lpxK (Oant_3047), UniProt A6X3F1, EC 2.7.1.130
  a lipid A disaccharide + ATP = a lipid IVA + ADP + H(+) [RHEA:67840]
  Function: Transfers the gamma-phosphate of ATP to the 4'-position of a tetraacyldisaccharide 1-phosphate intermediate (termed DS-1-P) to form tetraacyldisaccharide 1,4'-bis-phosphate (lipid IVA).
  Evidence for the pathway: by sequence model
